MNXR134463: 17alpha,20alpha-Dihydroxycholesterol:oxygen oxidoreductase

Reaction: (20S)-17alpha,20-dihydroxycholesterol + O2 + NADPH = NADP(+) + 17alpha-hydroxypregnenolone + 4-methylpentanal + H2O
Not balanced or not checked.
Compounds:
- (20S)-17alpha,20-dihydroxycholesterol (MNXM1137693; chebi:182953), C27H46O3, charge 0, SMILES CC(C)CCC[C@](C)(O)[C@@]1(O)CC[C@H]2[C@@H]3CC=C4C[C@@H](O)CC[C@]4(C)[C@H]3CC[C@@]21C
- O2 (MNXM735438; chebi:15379), O2, charge 0, SMILES O=O
- NADPH (MNXM738702; chebi:57783), C21H26N7O17P3, charge -4, SMILES NC(=O)C1=CN([C@@H]2O[C@H](COP(=O)([O-])OP(=O)([O-])OC[C@H]3O[C@@H](N4C=NC5=C4N=CN=C5N)[C@H](OP(=O)([O-])[O-])[C@@H]3O)[C@@H](O)[C@H]2O)C=CC1
- NADP(+) (MNXM5; chebi:58349), C21H25N7O17P3, charge -3, SMILES NC(=O)C1=CC=C[N+]([C@@H]2O[C@H](COP(=O)([O-])OP(=O)([O-])OC[C@H]3O[C@@H](N4C=NC5=C4N=CN=C5N)[C@H](OP(=O)([O-])[O-])[C@@H]3O)[C@@H](O)[C@H]2O)=C1
- 17alpha-hydroxypregnenolone (MNXM730460; chebi:28750), C21H32O3, charge 0, SMILES CC(=O)[C@@]1(O)CC[C@H]2[C@@H]3CC=C4C[C@@H](O)CC[C@]4(C)[C@H]3CC[C@@]21C
- 4-methylpentanal (MNXM992; chebi:17998), C6H12O, charge 0, SMILES CC(C)CCC=O
- H2O (WATER; mnx:WATER), H2O, charge 0, SMILES [H]O[H]
EC numbers: 1.14.15.6 (cholesterol monooxygenase (side-chain-cleaving))

The same reaction in each source database:
- ModelSEED rxn03197 (17alpha,20alpha-Dihydroxycholesterol:oxygen oxidoreductase; (side-chain-cleaving)): NADPH + O2 + 17alpha,20alpha-Dihydroxycholesterol = H2O + NADP + H+ + Isohexanal + 17alpha-Hydroxypregnenolone
